A drug

Properties:
* Formula: C8BrF17
* Exact mass: 497.8912
* Mol weight: 498.96

Efficacy:
* Diagnostic aid (contrast medium)

This drug is Perflubron (USP/INN).
KEGG drug D05439
Also called: Imagent (TN)

Classification:
* Anatomical Therapeutic Chemical (ATC) classification > V VARIOUS > V08 CONTRAST MEDIA > V08C MAGNETIC RESONANCE IMAGING CONTRAST MEDIA > V08CX Other magnetic resonance imaging contrast media > V08CX01 Perflubron
* New drug approvals in the USA [br08319.html] > New molecular entities and new therapeutic biological products
* New drug approvals in the USA, Europe and Japan [br08328.html] > Approval dates by FDA, EMA and PMDA

Comment:
* Blood substitute
* ATC code: V08CX01

Cross-references:
* CAS: 423-55-2
* PubChem: 47207109
* LigandBox: D05439
* J-GLOBAL: J94.754G
